C1y-C1y:N1b+*-*+O1a:C1y+O2x-C1y+O2x
KEGG reaction class RC00481 (atom-type changes at the reaction centre, the different atoms and the matched atoms)

Substrate-product pairs:
N-Acetyl-D-glucosamine / N4-(Acetyl-beta-D-glucosaminyl)asparagine
ADP-ribose / N(omega)-(ADP-D-ribosyl)-L-arginine
ADP-ribose / ADP-D-ribosyl-[dinitrogen reductase]
ADP-ribose / Protein-omega-N-(ADP-D-ribosyl)-L-arginine

Reactions:
N4-(Acetyl-beta-D-glucosaminyl)asparagine + H2O <=> N-Acetyl-D-glucosamine + L-Asparagine (R01266)
N(omega)-(ADP-D-ribosyl)-L-arginine + H2O <=> L-Arginine + ADP-ribose (R01886)
ADP-D-ribosyl-[dinitrogen reductase] + H2O <=> [Dinitrogen reductase] + ADP-ribose (R03446)
Protein-omega-N-(ADP-D-ribosyl)-L-arginine + H2O <=> ADP-ribose + Protein-L-arginine (R07626)
